Benzhydrocodone
KEGG drug group DG01850

## Class
Metabolizing enzyme substrate
DG01644  CYP2D6 substrate
DG01633  CYP3A/CYP3A4 substrate
DG02913  CYP3A4 substrate

## Members
D10612  Benzhydrocodone (USAN/INN)
D10692  Benzhydrocodone hydrochloride (USAN)
